Organism: Homo sapiens
Source: PhosphoSitePlus kinase-substrate dataset
Notation: residue and position, then seven residues on each side, with modifiable residues in lower case

Substrates (1):
- EIF2S1 (eukaryotic translation initiation factor 2 subunit alpha): S52 MILLsELsRRRIRsI in S1 (in vitro); S49 IEGMILLsELsRRRI in S1 (in vitro)

Kinase: EIF2AK1 (eukaryotic translation initiation factor 2 alpha kinase 1)
